Estradiol
Fundulus heteroclitus, Comparative Toxicogenomics Database, MeSH D004958

Estradiol binds to protein:
- ESR1 (PMID 19913605)
